Equation: biotin + ATP + CoA = biotinyl-CoA + AMP + diphosphate
Left side:
- biotin [biotinate]: CHEBI:57586; formula C10H15N2O3S, charge -1; SMILES O=C([O-])CCCC[C@@H]1SC[C@@H]2NC(=O)N[C@@H]21
- ATP [ATP(4−)]: CHEBI:30616; formula C10H12N5O13P3, charge -4; SMILES Nc1ncnc2c1ncn2[C@@H]1O[C@H](COP(=O)([O-])OP(=O)([O-])OP(=O)([O-])[O-])[C@@H](O)[C@H]1O
- CoA [coenzyme A(4−)]: CHEBI:57287; formula C21H32N7O16P3S, charge -4; SMILES CC(C)(COP(=O)([O-])OP(=O)([O-])OC[C@H]1O[C@@H](n2cnc3c(N)ncnc32)[C@H](O)[C@@H]1OP(=O)([O-])[O-])[C@@H](O)C(=O)NCCC(=O)NCCS
Right side:
- biotinyl-CoA [biotinyl-CoA(4−)]: CHEBI:57370; formula C31H46N9O18P3S2, charge -4; SMILES CC(C)(COP(=O)([O-])OP(=O)([O-])OC[C@H]1O[C@@H](n2cnc3c(N)ncnc32)[C@H](O)[C@@H]1OP(=O)([O-])[O-])[C@@H](O)C(=O)NCCC(=O)NCCSC(=O)CCCC[C@@H]1SC[C@@H]2NC(=O)N[C@@H]21
- AMP [adenosine 5'-monophosphate(2−)]: CHEBI:456215; formula C10H12N5O7P, charge -2; SMILES Nc1ncnc2c1ncn2[C@@H]1O[C@H](COP(=O)([O-])[O-])[C@@H](O)[C@H]1O
- diphosphate [diphosphate(3−)]: CHEBI:33019; formula HO7P2, charge -3; SMILES O=P([O-])([O-])OP(=O)([O-])O
Reaction SMILES (left to right): [H][C@]12CS[C@@H](CCCCC(=O)[O-])[C@@]1([H])NC(=O)N2.NC1=NC=NC2=C1N=CN2[C@@H]1O[C@H](COP(=O)([O-])OP(=O)([O-])OP(=O)([O-])[O-])[C@@H](O)[C@H]1O.CC(C)(COP(=O)([O-])OP(=O)([O-])OC[C@H]1O[C@@H](N2C=NC3=C2N=CN=C3N)[C@H](O)[C@@H]1OP(=O)([O-])[O-])[C@@H](O)C(=O)NCCC(=O)NCCS>>[H][C@]12CS[C@@H](CCCCC(=O)SCCNC(=O)CCNC(=O)[C@H](O)C(C)(C)COP(=O)([O-])OP(=O)([O-])OC[C@H]3O[C@@H](N4C=NC5=C4N=CN=C5N)[C@H](O)[C@@H]3OP(=O)([O-])[O-])[C@@]1([H])NC(=O)N2.NC1=NC=NC2=C1N=CN2[C@@H]1O[C@H](COP(=O)([O-])[O-])[C@@H](O)[C@H]1O.O=P([O-])([O-])OP(=O)([O-])O
Status: approved, chemically balanced.
Specific form of: a carboxylate + ATP + CoA = an acyl-CoA + AMP + diphosphate (RHEA:24336)

Literature: PMID:14257635

Enzyme classification: EC 6.2.1.11, biotin--CoA ligase
Gene Ontology function: GO:0047707 biotin-CoA ligase activity
Cross-references: MetaCyc BIOTIN--COA-LIGASE-RXN; KEGG R01075
Rhea entry RHEA:19681.
